Biosynthesis of cercosporin in Cercospora beticola

Organism: Cercospora beticola (NCBI taxon 122368)
Biosynthetic class: PKS
Locus: LKMD01000100.1, positions 2253404-2296209
Annotation: completeness unknown, quality questionable.

Compounds
- cercosporin: C29H26O10, 534.1526 Da; SMILES COC1=C(C[C@H](C)O)C2=C3C(C[C@H](C)O)=C(OC)C(=O)C4=C3C3=C(OCOC5=C3C2=C(C(O)=C5)C1=O)C=C4O

Genes, in cluster order
- CB0940_00830 (PIB02402.1; 357 aa, + strand): putative oxidoreductase. predicted role: biosynthetic, additional; domain order NAD_binding_4
- CB0940_00831 (PIB02403.1; 512 aa, + strand): putative transporter. predicted role: transport
- CB0940_00832 (PIB02404.1; 462 aa, - strand): 6-hydroxytryprostatin B O-methyltransferase. predicted role: biosynthetic, additional
- CB0940_00833 (PIB02405.1; 2204 aa, - strand): CTB1. predicted role: biosynthetic; domain order SAT - PKS_KS(Iterative-KS) - PKS_AT - PT - PP-binding - PP-binding - Thioesterase
- CB0940_00834 (PIB02398.1; 871 aa, + strand): 6-hydroxytryprostatin B O-methyltransferase. predicted role: biosynthetic, additional
- CB0940_00835 (PIB02399.1; 527 aa, - strand): Bifunctional solanapyrone synthase. predicted role: biosynthetic, additional
- CB0940_00836 (PIB02400.1; 419 aa, - strand): hypotheticalsprotein. predicted role: other
- CB0940_00837 (PIB02401.1; 397 aa, + strand): Aflatoxin biosynthesis regulatory protein
- CB0940_00838 (PIB02406.1; 332 aa, - strand): hypothetical protein
- CB0940_00839 (PIB02407.1; 301 aa, + strand): hypothetical protein
- CB0940_00840 (PIB01160.1; 707 aa, + strand): Phenylalanine ammonia-lyase
- CB0940_00841 (PIB01159.1; 607 aa, + strand): putative HC-toxin efflux carrier TOXA. predicted role: transport
- CB0940_00842 (PIB01162.1; 324 aa, - strand): hypothetical protein
- CB0940_00843 (PIB01161.1; 132 aa, - strand): hypothetical protein
- CB0940_00844 (PIB01156.1; 374 aa, - strand): hypothetical protein
- CB0940_00845 (PIB01155.1; 636 aa, + strand): Laccase-1

References: PMID 29844193